Pathway figure: Fibroblast Growth Factor (FGF) Receptor Complex and Its Schematic Signaling Pathway
Paper: Fibroblast Growth Factors in Schizophrenia. Afke F. Terwisscha van Scheltinga, et al. Schizophr Bull. 2010 Nov;36(6):1157-1166. PMC2963056, F2
Possible Homo sapiens genes, matched automatically to the figure's text: MAPK1, STAT1, FGF13, MAPK3, FGFR1, FGF12, FGF4, FGFR2, STAT4, FGF11, FGF3, FGF2, FGFRL1, FGF20, FGFR4, FGF7, STAT3, FGF5, FGF1, FGF10, FGF19, FGFR3, FGF6, FGF21, FGF8, STAT2, FGF9, FGF16, STAT5A, STAT6, STAT5B, FGF14, FGF17, FGF22, FGF18, FGF23

Caption: Fibroblast Growth Factor (FGF) Receptor Complex and Its Schematic Signaling Pathway. After ligand binding, a complex of 2 FGF molecules, bound to a receptor and linked by heparan sulphate proteoglycan, is formed. This can activate the Stat 1 or the ERK1/2 pathway.
